Source: MetaCyc pathway diagram

Processes:
1. NADP+ + propan-2-ol => NADPH + acetone + H+
   catalysed by: alcohol dehydrogenase 2; Adh
2. acetoacetate + H+ => acetone + CO2
   catalysed by: Adc (inhibited by dodecyl sulfate, p-chloromercuriphenylsulfonate, acetylacetone, benzoylacetone, hydrogen cyanide, acetylpyruvate, acetonylphosphonate, borohydride, 5-nitrosalicylaldehyde, 2,4-dinitrophenyl propanoate, 2-oxopropane sulfonate); acetoacetate decarboxylase
3. acetone + O2 + a reduced [NADPH-hemoprotein reductase] => an oxidized [NADPH-hemoprotein reductase] + H2O + acetol
   catalysed by: cytochrome P450 2E1 (needs or is activated by acetone); P450-J [endoplasmic reticulum membrane]
4. H+ + NADH + acetol <=> NAD+ + (S)-propane-1,2-diol
   catalysed by: GldA; aldose reductase

The pathway described above is: acetone degradation III (to propane-1,2-diol)

Identifier: PWY-7466
